Type: protein
Organism: Homo sapiens

Targets:
1. [this protein] up-regulates the quantity of POMC (indirect). PMID 27154742
2. [this protein] down-regulates the quantity of AGRP (indirect). PMID 27154742
3. [this protein] down-regulates the activity of AMPK (complex) (indirect). PMID 25343030
4. [this protein] down-regulates the quantity of NPY (indirect). PMID 27154742
5. [this protein] up-regulates the activity of JAK2 by binding. PMID 18718905
6. [this protein] up-regulates the activity of PTPN11 by binding. PMID 11085989
7. [this protein] up-regulates the activity of SH2B1 by binding. PMID 27154742
8. [this protein] up-regulates the activity of STAT3 by binding. PMID 11018044
9. [this protein] up-regulates the activity of STAT3 by phosphorylation. PMID 18718905

Regulator: LEPR
Identifier: P48357
Protein name: Leptin receptor